MNXR155467: D Amino acid dehydrogenase pro D

Reaction: FADH2 + 2 H(+) + 1-pyrroline-2-carboxylate = FAD + D-proline
Mass and charge balanced.

The same reaction in each source database:
- BiGG DAAD7 (D Amino acid dehydrogenase pro D): Flavin adenine dinucleotide reduced + H+ + 1-Pyrroline-2-carboxylate = Flavin adenine dinucleotide oxidized + D-Proline
